MNXR170378: reaction in the MetaNetX namespace

Reaction: H(+) + octan-3-one + O2 + NADPH = ethyl hexanoate + NADP(+) + H2O
Mass and charge balanced.

The same reaction in each source database:
- Rhea 54856: octan-3-one + NADPH + O2 + H(+) = ethyl hexanoate + NADP(+) + H2O
